phosphopantothenate biosynthesis III (archaea)

Source: MetaCyc pathway diagram

Processes:
1. H2O + 3-methyl-2-oxobutanoate + 5,10-methylene-tetrahydromethanopterin => THMPT + 2-dehydropantoate
2. NADPH + 2-dehydropantoate + H+ => NADP+ + (R)-pantoate
   catalysed by: PanG; IlvC
3. ATP + (R)-pantoate => (R)-4-phosphopantoate + ADP + H+
   catalysed by: PokA
4. ATP + β-alanine + (R)-4-phosphopantoate => diphosphate + AMP + (R)-4'-phosphopantothenate + H+
   catalysed by: TK1686

Identifier: PWY-6654
